MNXR120971: C-19 steroid 1alpha-hydroxylase

Reaction: testosterone (MNXM1363892) + 2 a reduced ferredoxin [iron-sulfur] cluster (MNXM169) + 2 H(+) (MNXM1) + O2 (MNXM735438) = 1alpha-hydroxytestosterone (MNXM162794) + 2 an oxidized ferredoxin [iron-sulfur] cluster (MNXM178) + H2O (WATER)
Mass and charge balanced.
Compounds:
- testosterone (MNXM1363892; chebi:17347), C19H28O2, charge 0, SMILES C[C@]12CC[C@H]3[C@@H](CCC4=CC(=O)CC[C@@]43C)[C@@H]1CC[C@@H]2O
- a reduced ferredoxin [iron-sulfur] cluster (MNXM169; metacycM:Reduced-ferredoxins), Fe2S2*8, charge 1, SMILES [*][*][Fe+2]1([*][*])[S-2][Fe+3]([*][*])([*][*])[S-2]1
- H(+) (MNXM1; mnx:PROTON), H, charge 1, SMILES [H+]
- O2 (MNXM735438; chebi:15379), O2, charge 0, SMILES O=O
- 1alpha-hydroxytestosterone (MNXM162794; chebi:132358), C19H28O3, charge 0, SMILES C[C@]12CC[C@H]3[C@@H](CCC4=CC(=O)C[C@H](O)[C@@]43C)[C@@H]1CC[C@@H]2O
- an oxidized ferredoxin [iron-sulfur] cluster (MNXM178; metacycM:Oxidized-ferredoxins), Fe2S2*8, charge 2, SMILES [*][*][Fe+3]1([*][*])[S-2][Fe+3]([*][*])([*][*])[S-2]1
- H2O (WATER; mnx:WATER), H2O, charge 0, SMILES [H]O[H]
EC numbers: 1.14.15.19 (C-19 steroid 1alpha-hydroxylase)

The same reaction in each source database:
- MetaCyc RXN-17520: testosterone + 2 a reduced ferredoxin [iron-sulfur] cluster + dioxygen + 2 H+ => 1alpha-hydroxytestosterone + 2 an oxidized ferredoxin [iron-sulfur] cluster + H2O
